Bglap: innate immunity interactions
Curated in InnateDB. Organism: Mus musculus.

Runx2 interacts with Bglap (physical association; Bglap dna). chromatin immunoprecipitation assay, osteoblast, bone, PMID 25714841